Pathway figure: Elements involved in the molecular pathway of sutural osteoblast differentiation (modified from ref
Paper: A TWIST in the fate of human osteoblasts identifies signaling molecules involved in skull development. Ethylin Wang Jabs. J Clin Invest. 2001 May 1;107(9):1075-1077. PMC209287, F1
Possible Homo sapiens genes, matched automatically to the figure's text: FGFR2, FGFRL1, FGFR3, FGFR4, TWIST1, FGFR1

Caption: Elements involved in the molecular pathway of sutural osteoblast differentiation (modified from ref. ). Top: normal cellular differentiation and relationship of TWIST and FGFR signaling. Bottom: altered gene expression in TWIST Y103X mutant osteoblasts from a Saethre-Chotzen syndrome patient and in FGFR2 S252W mutant osteoblasts from an Apert syndrome patient. Bone sialoprotein is a mature osteoblast marker.
